# Herpesviridae/Poxviridae viral interleukin 10
KEGG ortholog K21533
Symbol: vIL10

## Pathways
- Viral protein interaction with cytokine and cytokine receptor (map04061)
- Human cytomegalovirus infection (map05163)

## Networks
- Human cytomegalovirus (HCMV) (nt06167)
- JAK-STAT signaling (nt06518)
- HCMV vIL10 to IL10-JAK-STAT signaling pathway (N00416)

## Functional classification
- KEGG Orthology (KO) > Brite Hierarchies > Viral protein families > Viral proteins
- Viral proteins > dsDNA viruses > Epstein-Barr virus (Human herpesvirus 4)
- Viral network perturbations [br03223.html] > Cytokine-cytokine receptor interaction

## References
- Moore KW et al. Homology of cytokine synthesis inhibitory factor (IL-10) to the Epstein-Barr virus gene BCRFI. Science 248:1230-4 (1990) PMID:2161559
- Zeidler R et al. Downregulation of TAP1 in B lymphocytes by cellular and Epstein-Barr virus-encoded interleukin-10. Blood 90:2390-7 (1997) PMID:9310490
